NEURL2 (Homo sapiens): relations recorded in Comparative Toxicogenomics Database

NEURL2 is affected by 17beta-estradiol [PMID 31614463]; 2,3,7,8-tetrachlorodibenzodioxine [PMID 20106945, 20702594, 21632981, 22298810, 33387578]; N(alpha)-methyl-L-tryptophan [PMID 31054353]; aflatoxin B1 [PMID 21641981]; benzo[a]pyrene [PMID 20106945, 21632981, 22316170, 26238291]; cisplatin [PMID 27392435]; copper(II) sulfate [PMID 19549813]; cyclosporin A [PMID 19770486, 25562108]; doxorubicin [PMID 29803840]; nickel atom [PMID 24768652, 25583101]; sunitinib [PMID 31533062]; triclosan [PMID 30510588]; urethane [PMID 28818685].